# C5x-C6a:N1x+*-*+O6a:C5x+O5x-C5a+O6a; N1x-N1a:C5x-*:C8y-C8y
KEGG reaction class RC03383 (atom-type changes at the reaction centre, the different atoms and the matched atoms)

[Substrate-product pairs]
- Isatin / Isatinate

[Reactions]
- Isatin + H2O <=> Isatinate (R11181)
